SMAD2-FAST1 complex
Homo sapiens, CORUM

TGF-beta induces formation of the SMAD2-FAST1 complex.

Functions: DNA binding; nucleus; transforming growth factor beta receptor signaling pathway
Purification: anti tag coimmunoprecipitation
Reference: PMID 9389648

Subunits (2):
- FOXH1 (forkhead box H1): Forkhead box protein H1
- SMAD2 (SMAD family member 2): Mothers against decapentaplegic homolog 2
